Pathway figure: Placental ischemia is a central causative agent in the development of preeclampsia
Paper: Endothelin as a final common pathway in the pathophysiology of preeclampsia: therapeutic implications. Eric M. George, et al. Curr Opin Nephrol Hypertens. ;21(2):157-162. PMC3446253, F1
Automatic matches of the figure's words to Homo sapiens gene names (unchecked): VEGFD, PGF, EDN1, VEGFA, TNF, VEGFB, VEGFC

Caption: Placental ischemia is a central causative agent in the development of preeclampsia. In response to chronic hypoxia/ischemia, multiple pathogenic agents are released into the maternal circulation. Among the most prominent is the antiangiogenic protein soluble fms-like tyrosine kinase-1 (sFlt-1), which decreases free VEGF in the maternal circulation. Also inflammatory cytokines like TNF-α and agonistic antibodies to the angiotensin type 1 receptor (AT1-AA). Each of these factors has been shown experimentally to act through the activation of the endothelin-1 (ET-1) system, leading to maternal hypertension, and indicating that the ET-1 system might be a logical target for the management of hypertension in the preeclamptic patient.
